MNXR194849: alcohol sulfotransferase

Reaction: adenosine 3',5'-bisphosphate (MNXM1103458) + (24S)-hydroxycholesterol 3,24-disulfate (MNXM163024) + H(+) (MNXM1) = 3'-phosphoadenylyl sulfate (MNXM1104555) + (24S)-hydroxycholesterol 3-sulfate (MNXM163025)
Mass and charge balanced.
Compounds:
- adenosine 3',5'-bisphosphate (MNXM1103458; chebi:58343), C10H11N5O10P2, charge -4, SMILES NC1=NC=NC2=C1N=CN2[C@@H]1O[C@H](COP(=O)([O-])[O-])[C@@H](OP(=O)([O-])[O-])[C@H]1O
- (24S)-hydroxycholesterol 3,24-disulfate (MNXM163024; chebi:136568), C27H44O8S2, charge -2, SMILES CC(C)[C@H](CC[C@@H](C)[C@H]1CC[C@H]2[C@@H]3CC=C4C[C@@H](OS(=O)(=O)[O-])CC[C@]4(C)[C@H]3CC[C@]12C)OS(=O)(=O)[O-]
- H(+) (MNXM1; mnx:PROTON), H, charge 1, SMILES [H+]
- 3'-phosphoadenylyl sulfate (MNXM1104555; chebi:58339), C10H11N5O13P2S, charge -4, SMILES NC1=NC=NC2=C1N=CN2[C@@H]1O[C@H](COP(=O)([O-])OS(=O)(=O)[O-])[C@@H](OP(=O)([O-])[O-])[C@H]1O
- (24S)-hydroxycholesterol 3-sulfate (MNXM163025; chebi:136567), C27H45O5S, charge -1, SMILES CC(C)[C@@H](O)CC[C@@H](C)[C@H]1CC[C@H]2[C@@H]3CC=C4C[C@@H](OS(=O)(=O)[O-])CC[C@]4(C)[C@H]3CC[C@]12C
EC numbers: 2.8.2.2 (alcohol sulfotransferase)

The same reaction in each source database:
- SABIO-RK 15404: 3'-Phosphoadenylyl sulfate + (24S)-Hydroxycholesterol 3-sulfate = H+ + Adenosine 3',5'-bisphosphate + (24S)-Hydroxycholesterol 3,24-disulfate
